# Valeranone
KEGG compound C16813

Properties
- Formula: C15H26O
- Exact mass: 222.1984
- Mol weight: 222.3663

Classification
- Lipids > PR  Prenol lipids > PR01 Isoprenoids > PR0103 C15 isoprenoids (sesquiterpenes) > PR010331 Valerane sesquiterpenoids

Cross-references
- CAS: 55528-90-0
- PubChem: 96023337
- ChEBI: 80748
- NIKKAJI: J14.836I
